EC 3.2.1.214: exo beta-1,2-glucooligosaccharide sophorohydrolase (non-reducing end)

Reaction catalysed:
- [(1->2)-beta-D-glucosyl](n) + H2O = [(1->2)-beta-D-glucosyl](n-2) + sophorose
Comments:
- The enzyme, characterized from the bacterium Parabacteroides distasonis, specifically hydrolyzes (1->2)-beta-D-glucooligosaccharides to sophorose.
- The best substrates are the tetra- and pentasaccharides.
- The enzyme is not able to cleave the trisaccharide, and activity with longer linear (1->2)-beta-D-glucans is quite low.
- This enzyme acts in exo mode and is not able to hydrolyze cyclic (1->2)-beta-D-glucans.
Class: Hydrolases (EC 3.-.-.-) > Glycosylases (EC 3.2.-.-) > Glycosidases, i.e. enzymes hydrolyzing O- and S-glycosyl compounds (EC 3.2.1.-)
Rhea reactions: [(1->2)-beta-D-glucosyl](n) + H2O = [(1->2)-beta-D-glucosyl](n-2) + sophorose (RHEA:62388)

Swiss-Prot proteins (1 in 1 organisms):
- Parabacteroides distasonis (strain ATCC 8503 / DSM 20701 / CIP 104284 / JCM 5825 / NCTC 11152): BDI_3064 (A6LGF6)
